Reaction: Acetate + ITP <-> IDP + Acetyl phosphate (SABIO-RK)
MetaNetX Reaction: MNXR133366

Escherichia coli: acetate kinase (EC 2.7.2.1), ackA (P0A6A3). Source: The inhibition of acetate, pyruvate, and 3-phosphogylcerate kinases by chromium adenosine triphosphate (PMID 4362687).
  ITP + Acetate => IDP + Acetyl phosphate; rate law Sequential ordered Bi Bi; pH 7, 25 °C; Kd(ITP) 3e-05 ± 1e-05 M, Km(ITP) 6e-05 ± 1e-05 M, concentration(unknown compound) 0.0005 mg/ml, concentration(Acetate) 0.02 to 0.05 M, concentration(ITP) 4e-05 to 0.0002 M, Kd(Acetate) 3e-05 ± 1e-05 M, Km(Acetate) 6e-05 ± 1e-05 M, Vmax 0.0008 ± 0.0001 katal g^-1